A human signalling or metabolic network element (an asterisk marks a variant)

[Definition]
(EspG,EspG2) -| ARF6

[Steps]
(1) (EspG,EspG2) (espG, espG2) inhibits ARF6.

[Perturbants]
K12785 (EspG)  espG; LEE-encoded effector EspG
K12809 (EspG2)  espG2; T3SS secreted effector EspG-like protein

[Genes]
ARF6; ADP ribosylation factor 6 (GeneID 382)

The network described above: Escherichia EspG to ARNO-ARF-ACTB/G signaling pathway
KEGG network element N01084, Homo sapiens
Type: Pathogen

[Network maps]
Pathogenic Escherichia coli (nt06180)

[Pathways]
Pathogenic Escherichia coli infection (hsa05130)

[Diseases]
Enterohemorrhagic Escherichia coli (EHEC) infection (H00277)
Enteropathogenic Escherichia coli (EPEC) infection (H00278)

[References]
Humphreys D et al. Inhibition of WAVE Regulatory Complex Activation by a Bacterial Virulence Effector Counteracts Pathogen Phagocytosis. Cell Rep 17:697-707 (2016) doi:10.1016/j.celrep.2016.09.039
Van Acker T et al. The Small GTPase Arf6: An Overview of Its Mechanisms of Action and of Its Role in Host(-)Pathogen Interactions and Innate Immunity. Int J Mol Sci 20:E2209 (2019) doi:10.3390/ijms20092209
